RHEA:86719: 2,4-dichlorophenol + AH2 = 4-chlorophenol + chloride + A + H(+)

Participants:
- 2,4-dichlorophenol: CHEBI:16738; formula C6H4Cl2O, charge 0; SMILES Oc1ccc(Cl)cc1Cl
- AH2 [hydrogen donor]: CHEBI:17499; formula H2R, charge 0; SMILES [H]*[H]
- 4-chlorophenol: CHEBI:28078; formula C6H5ClO, charge 0; SMILES Oc1ccc(Cl)cc1
- chloride: CHEBI:17996; formula Cl, charge -1; SMILES [Cl-]
- A [hydrogen acceptor]: CHEBI:13193; formula R, charge 0; SMILES *
- H(+) [hydron]: CHEBI:15378; formula H, charge 1; SMILES [H+]
Reaction SMILES (left to right): OC1=CC=C(Cl)C=C1Cl.[H]*[H]>>OC1=CC=C(Cl)C=C1.[Cl-].*.[H+]
Status: approved, chemically balanced.
Cross-references: MetaCyc RXN-10116

Enzymes curated in Swiss-Prot (1 proteins, 1 organisms):
- Desulfitobacterium dehalogenans (strain ATCC 51507 / DSM 9161 / JW/IU-DC1): cprA, ortho-chlorophenol reductive dehalogenase (Q9XD04; physiological direction left-to-right; experimental; PMID:10400648)

Literature: PMID:10400648
